Lysergic acid <=> Ergotamine
KEGG reaction R12830

Equation:
Lysergic acid <=> Ergotamine

Compounds:
* Lysergic acid (C07541, C16H16N2O2)
* Ergotamine (C07544, C33H35N5O5)

Pathways:
* Indole alkaloid biosynthesis (map00901)
* Biosynthesis of secondary metabolites (map01110)

Comment:
* multi-step reaction
